tianeptine
Rattus norvegicus, Comparative Toxicogenomics Database, MeSH C050504

Tianeptine results in increased expression of mRNA:
- Abcc2, Abcg5, Abcg8 (PMID 27765674)

Tianeptine results in decreased expression of mRNA:
- Slc10a1, Slco1a1 (PMID 27765674)
- Drd2 (PMID 11981225)

Tianeptine results in increased expression of protein:
- Cnr2 (PMID 28866072)

Interactions in context:
- tianeptine inhibits the reaction [Indomethacin results in increased activity of CAT protein] (PMID 19497431)
- tianeptine inhibits the reaction [Indomethacin results in increased activity of MPO protein] (PMID 19497431)

Effects on cell and tissue processes:
- tianeptine affects behavioral fear response (PMID 23260230)
- Dexamethasone promotes the reaction [tianeptine results in increased protein modification process], in Liver (PMID 2818624)
- tianeptine results in increased protein modification process, in Liver (PMID 2818624)
